Candidate Homo sapiens genes, from OCR of the figure and alias matching: NSF, CALR, PEBP1, CRABP2, LIMA1, VIM, SNCG, GSN, EZR, AHSG, DNAJC7, PRMT5, PRDX1, MTPN

Caption: The network was generated by Ingenuity pathway analysis (IPA) software using the list of differentially expressed proteins identified by 2-D DIGE/MS analysis. Individual proteins are represented as nodes, and the different shapes of the nodes represent the functional class of the proteins. The edges define the relationships of the nodes: the arrowheads indicate the direction of the interaction.
Paper: Proteomic Signatures of Human Oral Epithelial Cells in HIV-Infected Subjects. Elizabeth Yohannes, et al. PLoS One. 2011;6(11):e27816. PMC3218055, F3
Pathway figure: Proteomic Signatures of Human Oral Epithelial Cells in HIV-Infected Subjects
